Reaction catalysed:
- Fe(3+) + Fe(II)-[cytochrome c] = Fe(2+) + Fe(III)-[cytochrome c]
Rhea reactions: Fe(3+) + Fe(II)-[cytochrome c] = Fe(2+) + Fe(III)-[cytochrome c] (RHEA:15617)

This is EC 1.16.2.1, iron--cytochrome-c reductase.
Other names: iron-cytochrome c reductase
Class: Oxidoreductases (EC 1.-.-.-) > Oxidizing metal ions (EC 1.16.-.-)
Comments:
- The MtrC and OmcA proteins of the bacterium Shewanella oneidensis MR-1 are decaheme c-type cytochromes that reduce iron oxides extracellularly, passing the electrons to MtrA, another decaheme c-type cytochrome located in the periplasm.
- Formerly EC 1.9.98.1.
